Pathway figure: Identification and Visualization of CD8+ T Cell Mediated IFNG Signaling in Target Cells during an Antiviral Immune Response in the Brain
Paper: Identification and Visualization of CD8+ T Cell Mediated IFN-γ Signaling in Target Cells during an Antiviral Immune Response in the Brain. Mariana Puntel, et al. PLoS One. 2011;6(8):e23523. PMC3163574, F2
Possible Homo sapiens genes, matched automatically to the figure's text: IFNG, IFNGR2, IFNGR1, JAK1, JAK2, STAT1

Caption: Schematic of IFNγ signaling through the JAK/STAT1 pathway. Binding of IFNγ to its receptor results in activation of JAKs, which phosphorylate cytoplasmic monomers of STAT1. Phosphorylated STAT1 dimerizes, translocates to the nucleus, and activates transcription from gene promoters containing Gamma Activated Sites (GAS). Cre recombinase translocates to the nucleus due to the presence of a nuclear localization signal.
